ZNF446
Organism: Homo sapiens
Identifier: Q9NWS9
Protein name: Zinc finger protein 446

Regulation collected from pathway and interaction resources:
- Binding partners, no direction known: DGCR6L [HPRD, SPIKE; PMID 16189514, 17145710]; KRT40 [HuRI, IntAct; PMID 25416956, 32296183]; PGBD1 [HINT, HuRI, IntAct; PMID 25910212, 33961781, 25416956, 31515488, 32296183]; PIN1 [HuRI, IntAct; PMID 25416956, 32296183]; SUFU [HPRD, HuRI, IntAct, SPIKE; PMID 16189514, 32296183, 17145710]; ZKSCAN4 [HINT, HuRI, IntAct; PMID 26871637, 33961781, 32296183]; ZNF165 [HPRD, HuRI, IntAct, SPIKE; PMID 16189514, 32296183, 17145710]; ZNF18 [HINT, HuRI; PMID 31403225, 33961781]; ZNF232 [HINT, HPRD, HuRI, IntAct, SPIKE; PMID 33961781, 16189514, 20211142, 25416956, 32296183, 17145710]; ZNF24 [HINT, HPRD, HuRI, IntAct, SPIKE; PMID 31403225, 33961781, 16189514, 20211142, 25416956, 31515488, 32296183, 17145710]; ZNF263 [HINT, HPRD, SPIKE; PMID 33961781, 16189514, 17145710]; ZNF396 [HINT, HuRI; PMID 33961781]; ZNF397 [HINT, HuRI, IntAct, Lit-BM-17; PMID 31403225, 33961781, 20211142, 31515488, 26186194]; ZNF446 [HuRI, IntAct; PMID 25416956, 32296183]; ZNF483 [HuRI, IntAct; PMID 30886144, 32296183]; ZNF496 [HPRD, HuRI, IntAct, SPIKE; PMID 16189514, 25416956, 32296183, 17145710]; ZSCAN12 [HINT, HuRI, IntAct; PMID 31403225, 32296183]; ZSCAN16 [HPRD, HuRI, IntAct, SPIKE; PMID 16189514, 25416956, 32296183, 17145710]; ZSCAN21 [HINT, HuRI, IntAct; PMID 31403225, 33961781, 25416956, 32296183]; ZSCAN22 [HuRI, IntAct; PMID 25416956, 32296183]; ZSCAN23 [HINT, HuRI; PMID 33961781]; ZSCAN32 [HINT, HPRD, IntAct, SPIKE; PMID 33961781, 16189514, 25416956, 17145710]; ZSCAN9 [HINT, HPRD, HuRI, IntAct, SPIKE; PMID 33961781, 16189514, 20211142, 25416956, 31515488, 32296183, 17145710]

Intercellular roles and location: ecm, intracellular